Schematic for NFATc1‐induced apoptosis in HCC cells through activation of the FasL‐mediated extrinsic signaling pathway
NFATc1 is a tumor suppressor in hepatocellular carcinoma and induces tumor cell apoptosis by activating the FasL‐mediated extrinsic signaling pathway. Sanrong Xu, et al. Cancer Med. 2018 Sep;7(9):4701-4717. PMC6143940, F7

Schematic for NFATc1‐induced apoptosis in HCC cells through activation of the FasL‐mediated extrinsic signaling pathway. NFATc1 expression is silenced in HCC. Ectopic expression of NFATc1 induced FasL expression through direct binding to its promoter and induction of apoptosis signaling, including caspase 8 and caspase 3 activation, eventually leading to apoptosis

Automatic matches of the figure's words to Mus musculus gene names (unchecked): Fas, Nfatc1, Fasl
